Recon3D: Butanoate metabolism
Organism: Homo sapiens
5 reactions and 11 genes.

reaction | equation | compartment | EC | gene rule | PMID
ACOAD1fm: Acyl Coenzyme A Dehydrogenase (Butanoyl Coenzyme A), Mitochondrial | Flavin Adenine Dinucleotide Oxidized + Butanoyl Coenzyme A => Crotonoyl Coenzyme A + Flavin Adenine Dinucleotide Reduced | mitochondrion | 1.3.99.2 | ACAD10 or ACADSB or ACADS or ACADM or ACAD11 or ACAD8 or ACAD9 | 2565344
3HBCDm: 3-Hydroxybutyryl Coenzyme A Dehydratase, Mitochondrial | Water + Crotonoyl Coenzyme A <=> (R)-3-Hydroxybutanoyl Coenzyme A | mitochondrion | 4.2.1.55 | ECHDC2 | 9073515
BDHm: (R)-3-Hydroxybutanoate:NAD+ Oxidoreductase | Nicotinamide Adenine Dinucleotide + (R)-3-Hydroxybutyrate <=> Proton + Nicotinamide Adenine Dinucleotide - Reduced + Acetoacetate | mitochondrion | 1.1.1.30 | BDH1 or BDH1 or BDH1 | 1639787, 8679568
HMR_0718: 2-Hydroxyglutarate: (Acceptor) 2-Oxidoreductase | 2-Oxoglutarate + Flavin Adenine Dinucleotide Reduced => Flavin Adenine Dinucleotide Oxidized + 2-Hydroxyglutarate | cytosol | 1.1.99.2 | L2HGDH | -
HMR_0719 | Proton + 2-Oxoglutarate + Nicotinamide Adenine Dinucleotide - Reduced => Nicotinamide Adenine Dinucleotide + 2-Hydroxyglutarate | cytosol | 1.1.1.95 | PHGDH | -

Genes: ECHDC2, ACAD10, ACADSB, ACADS, ACADM, ACAD11, ACAD8, ACAD9, BDH1, L2HGDH, PHGDH